MNXR97748: Dolichol phosphate flippase (CHO)

Reaction: Dolichol phosphate [side 1] = Dolichol phosphate [side 2]
Mass and charge balanced. Transport between compartments.
Compounds:
- Dolichol phosphate (MNXM51499; hmdb:HMDB0006353), C15H29O4P, charge 0, SMILES CC(C)=CCC/C(C)=C/CCC(C)CCOP(=O)(O)O

The same reaction in each source database:
- BiGG DOLP_ter (Dolichol phosphate flippase (CHO)): Dolichol phosphate C15H27O4P [cytosol] = Dolichol phosphate C15H27O4P [endoplasmic reticulum]
